Ozone (part 6 of 32)
Mus musculus, Comparative Toxicogenomics Database, MeSH D010126

- [Air Pollutants results in increased abundance of Ozone] which results in increased expression of CENPK mRNA (PMID 27106289, 34911549)
- [Air Pollutants results in increased abundance of [Ozone co-treated with Soot]] which results in increased expression of CENPL mRNA (PMID 34911549)
- [Air Pollutants results in increased abundance of Ozone] which results in increased expression of CENPL mRNA (PMID 34911549)
- [Air Pollutants results in increased abundance of [Ozone co-treated with Soot]] which results in increased expression of CENPM mRNA (PMID 34911549)
- [Air Pollutants results in increased abundance of Ozone] which results in increased expression of CENPM mRNA (PMID 27106289, 34911549)
- [Air Pollutants results in increased abundance of [Ozone co-treated with Soot]] which results in increased expression of CENPN mRNA (PMID 34911549)
- [Air Pollutants results in increased abundance of Ozone] which results in increased expression of CENPN mRNA (PMID 27106289, 34911549)
- [Air Pollutants results in increased abundance of [Ozone co-treated with Soot]] which results in increased expression of CENPP mRNA (PMID 34911549)
- [Air Pollutants results in increased abundance of Ozone] which results in increased expression of CENPP mRNA (PMID 27106289, 34911549)
- [Air Pollutants results in increased abundance of [Ozone co-treated with Soot]] which results in increased expression of CENPQ mRNA (PMID 34911549)
- [Air Pollutants results in increased abundance of Ozone] which results in increased expression of CENPQ mRNA (PMID 34911549)
- [Air Pollutants results in increased abundance of [Ozone co-treated with Soot]] which results in increased expression of CENPS mRNA (PMID 34911549)
- [Air Pollutants results in increased abundance of Ozone] which results in increased expression of CENPS mRNA (PMID 34911549)
- [Air Pollutants results in increased abundance of [Ozone co-treated with Soot]] which results in increased expression of CENPU mRNA (PMID 34911549)
- [Air Pollutants results in increased abundance of Ozone] which results in increased expression of CENPU mRNA (PMID 34911549)
- [Air Pollutants results in increased abundance of [Ozone co-treated with Soot]] which results in increased expression of CENPV mRNA (PMID 34911549)
- [Air Pollutants results in increased abundance of [Ozone co-treated with Soot]] which results in increased expression of CENPW mRNA (PMID 34911549)
- [Air Pollutants results in increased abundance of Ozone] which results in increased expression of CENPW mRNA (PMID 34911549)
- [Air Pollutants results in increased abundance of Ozone] which results in increased expression of CEP120 mRNA (PMID 27106289)
- [Air Pollutants results in increased abundance of [Ozone co-treated with Soot]] which results in increased expression of CEP128 mRNA (PMID 34911549)
- [Air Pollutants results in increased abundance of [Ozone co-treated with Soot]] which results in increased expression of CEP152 mRNA (PMID 34911549)
- [Air Pollutants results in increased abundance of Ozone] which results in increased expression of CEP152 mRNA (PMID 34911549)
- [Air Pollutants results in increased abundance of Ozone] which results in decreased expression of CEP164 mRNA (PMID 27106289)
- [Air Pollutants results in increased abundance of Ozone] which results in increased expression of CEP20 mRNA (PMID 34911549)
- [Air Pollutants results in increased abundance of [Ozone co-treated with Soot]] which results in increased expression of CEP295 mRNA (PMID 34911549)
- [Air Pollutants results in increased abundance of Ozone] which results in increased expression of CEP295 mRNA (PMID 34911549)
- [Air Pollutants results in increased abundance of [Ozone co-treated with Soot]] which results in increased expression of CEP41 mRNA (PMID 34911549)
- [Air Pollutants results in increased abundance of Ozone] which results in increased expression of CEP41 mRNA (PMID 34911549)
- [Air Pollutants results in increased abundance of [Ozone co-treated with Soot]] which results in increased expression of CEP43 mRNA (PMID 34911549)
- [Air Pollutants results in increased abundance of Ozone] which results in increased expression of CEP43 mRNA (PMID 34911549)
- [Air Pollutants results in increased abundance of [Ozone co-treated with Soot]] which results in increased expression of CEP55 mRNA (PMID 34911549)
- [Air Pollutants results in increased abundance of Ozone] which results in increased expression of CEP55 mRNA (PMID 24381131, 27106289)
- [NOTCH3 gene mutant form affects the susceptibility to Ozone] which results in increased expression of CEP55 mRNA (PMID 25658374)
- TTPA protein affects the reaction [Ozone results in increased expression of CEP55 mRNA] (PMID 19555225)
- [Air Pollutants results in increased abundance of [Ozone co-treated with Soot]] which results in increased expression of CEP57 mRNA (PMID 34911549)
- [Air Pollutants results in increased abundance of [Ozone co-treated with Soot]] which results in increased expression of CEP57L1 mRNA (PMID 34911549)
- [Air Pollutants results in increased abundance of Ozone] which results in increased expression of CEP57L1 mRNA (PMID 34911549)
- [Air Pollutants results in increased abundance of [Ozone co-treated with Soot]] which results in increased expression of CEP78 mRNA (PMID 34911549)
- [Air Pollutants results in increased abundance of Ozone] which results in increased expression of CEP78 mRNA (PMID 34911549)
- [Air Pollutants results in increased abundance of [Ozone co-treated with Soot]] which results in increased expression of CEP83 mRNA (PMID 34911549)
- [Air Pollutants results in increased abundance of [Ozone co-treated with Soot]] which results in increased expression of CEP89 mRNA (PMID 34911549)
- [Air Pollutants results in increased abundance of [Ozone co-treated with Soot]] which results in increased expression of CERS3 mRNA (PMID 34911549)
- [Air Pollutants results in increased abundance of Ozone] which results in increased expression of CERS3 mRNA (PMID 34911549)
- [Air Pollutants results in increased abundance of [Ozone co-treated with Soot]] which results in decreased expression of CES1F mRNA (PMID 34911549)
- [Air Pollutants results in increased abundance of Ozone] which results in decreased expression of CES1F mRNA (PMID 34911549)
- [Air Pollutants results in increased abundance of [Ozone co-treated with Soot]] which results in increased expression of CES1G mRNA (PMID 34911549)
- [Air Pollutants results in increased abundance of Ozone] which results in increased expression of CES1G mRNA (PMID 34911549)
- [Air Pollutants results in increased abundance of [Ozone co-treated with Soot]] which results in decreased expression of CES2B mRNA (PMID 34911549)
- [Air Pollutants results in increased abundance of Ozone] which results in decreased expression of CES2B mRNA (PMID 27106289)
- [Air Pollutants results in increased abundance of [Ozone co-treated with Soot]] which results in decreased expression of CES2E mRNA (PMID 34911549)
- [Air Pollutants results in increased abundance of Ozone] which results in decreased expression of CES2E mRNA (PMID 27106289)
- [Air Pollutants results in increased abundance of [Ozone co-treated with Soot]] which results in decreased expression of CES2G mRNA (PMID 34911549)
- [Air Pollutants results in increased abundance of Ozone] which results in decreased expression of CES2G mRNA (PMID 34911549)
- pyrazolanthrone inhibits the reaction [Ozone results in increased expression of CES3 mRNA] (PMID 17460151)
- [Air Pollutants results in increased abundance of Ozone] which results in increased expression of CES3B mRNA (PMID 27106289)
- [Air Pollutants results in increased abundance of [Ozone co-treated with Soot]] which results in increased expression of CETN2 mRNA (PMID 34911549)
- [Air Pollutants results in increased abundance of [Ozone co-treated with Soot]] which results in increased expression of CETN4 mRNA (PMID 34911549)
- [Air Pollutants results in increased abundance of [Ozone co-treated with Soot]] which results in increased expression of CFAP161 mRNA (PMID 34911549)
- [Air Pollutants results in increased abundance of [Ozone co-treated with Soot]] which results in increased expression of CFAP20DC mRNA (PMID 34911549)
- [Air Pollutants results in increased abundance of [Ozone co-treated with Soot]] which results in increased expression of CFAP210 mRNA (PMID 34911549)
- [Air Pollutants results in increased abundance of [Ozone co-treated with Soot]] which results in increased expression of CFAP298 mRNA (PMID 34911549)
- [Air Pollutants results in increased abundance of [Ozone co-treated with Soot]] which results in increased expression of CFAP300 mRNA (PMID 34911549)
- [Air Pollutants results in increased abundance of Ozone] which results in increased expression of CFAP300 mRNA (PMID 34911549)
- [Air Pollutants results in increased abundance of [Ozone co-treated with Soot]] which results in increased expression of CFAP36 mRNA (PMID 34911549)
- [Air Pollutants results in increased abundance of Ozone] which results in increased expression of CFAP36 mRNA (PMID 34911549)
- [Air Pollutants results in increased abundance of [Ozone co-treated with Soot]] which results in increased expression of CFAP45 mRNA (PMID 34911549)
- [Air Pollutants results in increased abundance of [Ozone co-treated with Soot]] which results in increased expression of CFAP52 mRNA (PMID 34911549)
- [Air Pollutants results in increased abundance of Ozone] which results in decreased expression of CFAP57 mRNA (PMID 34911549)
- [Air Pollutants results in increased abundance of [Ozone co-treated with Soot]] which results in decreased expression of CFAP58 mRNA (PMID 34911549)
- [Air Pollutants results in increased abundance of Ozone] which results in decreased expression of CFAP58 mRNA (PMID 34911549)
- [Air Pollutants results in increased abundance of [Ozone co-treated with Soot]] which results in decreased expression of CFD mRNA (PMID 34911549)
- [Air Pollutants results in increased abundance of [Ozone co-treated with Soot]] which results in decreased expression of CFH mRNA (PMID 34911549)
- [Air Pollutants results in increased abundance of Ozone] which results in increased expression of CFI mRNA (PMID 34911549)
- [Air Pollutants results in increased abundance of [Ozone co-treated with Soot]] which results in decreased expression of CFP mRNA (PMID 34911549)
- [Air Pollutants results in increased abundance of [Ozone co-treated with Soot]] which results in decreased expression of CFTR mRNA (PMID 34911549)
- [Air Pollutants results in increased abundance of [Ozone co-treated with Soot]] which results in increased expression of CGREF1 mRNA (PMID 34911549)
- [Air Pollutants results in increased abundance of [Ozone co-treated with Soot]] which results in increased expression of CH25H mRNA (PMID 34911549)
- [Air Pollutants results in increased abundance of Ozone] which results in increased expression of CH25H mRNA (PMID 24381131, 27106289, 34911549)
- [NOTCH3 gene mutant form affects the susceptibility to Ozone] which results in increased expression of CH25H mRNA (PMID 25658374)
- TTPA protein affects the reaction [Ozone results in increased expression of CH25H mRNA] (PMID 19555225)
- [Air Pollutants results in increased abundance of [Ozone co-treated with Soot]] which results in increased expression of CHAC2 mRNA (PMID 34911549)
- [Air Pollutants results in increased abundance of Ozone] which results in increased expression of CHAC2 mRNA (PMID 34911549)
- [Air Pollutants results in increased abundance of Ozone] which results in decreased expression of CHAD mRNA (PMID 34911549)
- [Air Pollutants results in increased abundance of [Ozone co-treated with Soot]] which results in increased expression of CHAF1A mRNA (PMID 34911549)
- [Air Pollutants results in increased abundance of Ozone] which results in increased expression of CHAF1A mRNA (PMID 27106289, 34911549)
- [Air Pollutants results in increased abundance of [Ozone co-treated with Soot]] which results in increased expression of CHAF1B mRNA (PMID 34911549)
- [Air Pollutants results in increased abundance of Ozone] which results in increased expression of CHAF1B mRNA (PMID 27106289, 34911549)
- [Air Pollutants results in increased abundance of Ozone] which results in decreased expression of CHCHD7 mRNA (PMID 34911549)
- [Air Pollutants results in increased abundance of [Ozone co-treated with Soot]] which results in increased expression of CHD5 mRNA (PMID 34911549)
- [Air Pollutants results in increased abundance of Ozone] which results in decreased expression of CHD6 mRNA (PMID 27106289)
- [Air Pollutants results in increased abundance of Ozone] which results in decreased expression of CHD7 mRNA (PMID 34911549)
- [Air Pollutants results in increased abundance of [Ozone co-treated with Soot]] which results in increased expression of CHEK1 mRNA (PMID 34911549)
- [Air Pollutants results in increased abundance of Ozone] which results in increased expression of CHEK1 mRNA (PMID 27106289, 34911549)
- [Air Pollutants results in increased abundance of Ozone] which results in increased expression of CHI3L4 mRNA (PMID 27106289)
- [Air Pollutants results in increased abundance of [Ozone co-treated with Soot]] which results in increased expression of CHIA1 mRNA (PMID 34911549)
- [Air Pollutants results in increased abundance of [Ozone co-treated with Soot]] which results in decreased expression of CHIC1 mRNA (PMID 34911549)
- [Air Pollutants results in increased abundance of Ozone] which results in increased expression of CHID1 mRNA (PMID 34911549)
- [Air Pollutants results in increased abundance of [Ozone co-treated with Soot]] which results in increased expression of CHIL3 mRNA (PMID 34911549)
- [Air Pollutants results in increased abundance of Ozone] which results in increased expression of CHIL3 mRNA (PMID 34911549)
- [Soot co-treated with Ozone] results in increased expression of CHIL3 mRNA (PMID 36303316)
- [Air Pollutants results in increased abundance of Ozone] which results in increased expression of CHIL4 mRNA (PMID 26203683, 34911549)
- [Air Pollutants results in increased abundance of [Ozone co-treated with Soot]] which results in decreased expression of CHKA mRNA (PMID 34911549)
- [Air Pollutants results in increased abundance of [Ozone co-treated with Soot]] which results in increased expression of CHL1 mRNA (PMID 34911549)
- [Air Pollutants results in increased abundance of Ozone] which results in increased expression of CHL1 mRNA (PMID 27106289, 34911549)
- [NOTCH3 gene mutant form affects the susceptibility to Ozone] which results in increased expression of CHL1 mRNA (PMID 25658374)
- [Air Pollutants results in increased abundance of Ozone] which results in increased expression of CHM mRNA (PMID 27106289)
- [Air Pollutants results in increased abundance of [Ozone co-treated with Soot]] which results in decreased expression of CHP2 mRNA (PMID 34911549)
- [Air Pollutants results in increased abundance of [Ozone co-treated with Soot]] which results in decreased expression of CHRDL1 mRNA (PMID 34911549)
- [Air Pollutants results in increased abundance of Ozone] which results in decreased expression of CHRDL1 mRNA (PMID 34911549)
- [Air Pollutants results in increased abundance of Ozone] which results in increased expression of CHRDL2 mRNA (PMID 27106289)
- [Air Pollutants results in increased abundance of Ozone] which results in decreased expression of CHRNA6 mRNA (PMID 27106289)
- [NOTCH3 gene mutant form affects the susceptibility to Ozone] which affects the expression of CHRNA7 mRNA (PMID 25658374)
- [Air Pollutants results in increased abundance of [Ozone co-treated with Soot]] which results in decreased expression of CHST1 mRNA (PMID 34911549)
- [Air Pollutants results in increased abundance of Ozone] which results in decreased expression of CHST1 mRNA (PMID 34911549)
- [Air Pollutants results in increased abundance of [Ozone co-treated with Soot]] which results in decreased expression of CHST10 mRNA (PMID 34911549)
- [Air Pollutants results in increased abundance of Ozone] which results in decreased expression of CHST10 mRNA (PMID 34911549)
- [Air Pollutants results in increased abundance of [Ozone co-treated with Soot]] which results in decreased expression of CHST15 mRNA (PMID 34911549)
- [Air Pollutants results in increased abundance of [Ozone co-treated with Soot]] which results in decreased expression of CHST2 mRNA (PMID 34911549)
- [Air Pollutants results in increased abundance of [Ozone co-treated with Soot]] which results in decreased expression of CHST3 mRNA (PMID 34911549)
- [Air Pollutants results in increased abundance of [Ozone co-treated with Soot]] which results in increased expression of CHTF18 mRNA (PMID 34911549)
- [Air Pollutants results in increased abundance of Ozone] which results in increased expression of CHTF18 mRNA (PMID 27106289)
- Ozone promotes the reaction [Soot results in increased phosphorylation of CHUK protein] (PMID 27570198)
- [Air Pollutants results in increased abundance of [Ozone co-treated with Soot]] which results in increased expression of CIAO2A mRNA (PMID 34911549)
- [Air Pollutants results in increased abundance of [Ozone co-treated with Soot]] which results in decreased expression of CIART mRNA (PMID 34911549)
- [Air Pollutants results in increased abundance of Ozone] which results in decreased expression of CIART mRNA (PMID 34911549)
- [Air Pollutants results in increased abundance of [Ozone co-treated with Soot]] which results in increased expression of CIB1 mRNA (PMID 34911549)
- [Air Pollutants results in increased abundance of [Ozone co-treated with Soot]] which results in increased expression of CIBAR1 mRNA (PMID 34911549)
- [Air Pollutants results in increased abundance of [Ozone co-treated with Soot]] which results in increased expression of CIBAR2 mRNA (PMID 34911549)
- [Air Pollutants results in increased abundance of [Ozone co-treated with Soot]] which results in decreased expression of CIDEA mRNA (PMID 34911549)
- [Air Pollutants results in increased abundance of Ozone] which results in decreased expression of CIDEA mRNA (PMID 34911549)
- [Air Pollutants results in increased abundance of [Ozone co-treated with Soot]] which results in decreased expression of CIDEC mRNA (PMID 34911549)
- [Air Pollutants results in increased abundance of [Ozone co-treated with Soot]] which results in decreased expression of CIITA mRNA (PMID 34911549)
- [Air Pollutants results in increased abundance of Ozone] which results in decreased expression of CIITA mRNA (PMID 34911549)
- [Air Pollutants results in increased abundance of [Ozone co-treated with Soot]] which results in increased expression of CILP mRNA (PMID 34911549)
- [Air Pollutants results in increased abundance of Ozone] which results in increased expression of CILP mRNA (PMID 27106289, 34911549)
- [Air Pollutants results in increased abundance of Ozone] which results in decreased expression of CILP2 mRNA (PMID 34911549)
- [Air Pollutants results in increased abundance of [Ozone co-treated with Soot]] which results in increased expression of CIP2A mRNA (PMID 34911549)
- [Air Pollutants results in increased abundance of Ozone] which results in increased expression of CIP2A mRNA (PMID 34911549)
- [Air Pollutants results in increased abundance of [Ozone co-treated with Soot]] which results in decreased expression of CIRBP mRNA (PMID 34911549)
- [Air Pollutants results in increased abundance of Ozone] which results in decreased expression of CIRBP mRNA (PMID 34911549)
- [Air Pollutants results in increased abundance of [Ozone co-treated with Soot]] which results in increased expression of CISD3 mRNA (PMID 34911549)
- [Air Pollutants results in increased abundance of [Ozone co-treated with Soot]] which results in increased expression of CIT mRNA (PMID 34911549)
- [Air Pollutants results in increased abundance of Ozone] which results in increased expression of CIT mRNA (PMID 34911549)
- [Air Pollutants results in increased abundance of [Ozone co-treated with Soot]] which results in increased expression of CKAP2 mRNA (PMID 34911549)
- [Air Pollutants results in increased abundance of Ozone] which results in increased expression of CKAP2 mRNA (PMID 27106289, 34911549)
- [NOTCH3 gene mutant form affects the susceptibility to Ozone] which results in increased expression of CKAP2 mRNA (PMID 25658374)
- [Air Pollutants results in increased abundance of [Ozone co-treated with Soot]] which results in increased expression of CKAP2L mRNA (PMID 34911549)
- [Air Pollutants results in increased abundance of Ozone] which results in increased expression of CKAP2L mRNA (PMID 27106289, 34911549)
- [NOTCH3 gene mutant form affects the susceptibility to Ozone] which results in increased expression of CKAP2L mRNA (PMID 25658374)
- [Air Pollutants results in increased abundance of [Ozone co-treated with Soot]] which results in increased expression of CKAP4 mRNA (PMID 34911549)
- [Air Pollutants results in increased abundance of Ozone] which results in increased expression of CKAP4 mRNA (PMID 34911549)
- [Air Pollutants results in increased abundance of Ozone] which results in increased expression of CKAP5 mRNA (PMID 34911549)
- [Air Pollutants results in increased abundance of [Ozone co-treated with Soot]] which results in increased expression of CKMT1 mRNA (PMID 34911549)
- [Air Pollutants results in increased abundance of Ozone] which results in increased expression of CKMT1 mRNA (PMID 34911549)
- [Air Pollutants results in increased abundance of [Ozone co-treated with Soot]] which results in increased expression of CKS1B mRNA (PMID 34911549)
- [Air Pollutants results in increased abundance of Ozone] which results in increased expression of CKS1B mRNA (PMID 27106289, 34911549)
- [NOTCH3 gene mutant form affects the susceptibility to Ozone] which results in increased expression of CKS1B mRNA (PMID 25658374)
- TTPA protein affects the reaction [Ozone results in increased expression of CKS1B mRNA] (PMID 19555225)
- [Air Pollutants results in increased abundance of [Ozone co-treated with Soot]] which results in increased expression of CKS2 mRNA (PMID 34911549)
- [Air Pollutants results in increased abundance of Ozone] which results in increased expression of CKS2 mRNA (PMID 34911549)
- [Air Pollutants results in increased abundance of [Ozone co-treated with Soot]] which results in increased expression of CLBA1 mRNA (PMID 34911549)
- [Air Pollutants results in increased abundance of Ozone] which results in increased expression of CLCA1 mRNA (PMID 26203683, 27106289, 34911549)
- [Air Pollutants results in increased abundance of [Ozone co-treated with Soot]] which results in increased expression of CLCA3A1 mRNA (PMID 34911549)
- [Air Pollutants results in increased abundance of Ozone] which results in increased expression of CLCA3A1 mRNA (PMID 34911549)
- [Air Pollutants results in increased abundance of Ozone] which results in increased expression of CLCA4 mRNA (PMID 27106289)
- [Air Pollutants results in increased abundance of [Ozone co-treated with Soot]] which results in decreased expression of CLCF1 mRNA (PMID 34911549)
- [Air Pollutants results in increased abundance of [Ozone co-treated with Soot]] which results in increased expression of CLCN5 mRNA (PMID 34911549)
- [Air Pollutants results in increased abundance of Ozone] which results in increased expression of CLCN5 mRNA (PMID 34911549)
- [Air Pollutants results in increased abundance of [Ozone co-treated with Soot]] which results in decreased expression of CLCN6 mRNA (PMID 34911549)
- [Air Pollutants results in increased abundance of [Ozone co-treated with Soot]] which results in decreased expression of CLDN1 mRNA (PMID 34911549)
- [Air Pollutants results in increased abundance of [Ozone co-treated with Soot]] which results in increased expression of CLDN11 mRNA (PMID 34911549)
- [Air Pollutants results in increased abundance of Ozone] which results in decreased expression of CLDN15 mRNA (PMID 34911549)
- [Air Pollutants results in increased abundance of Ozone] which results in increased expression of CLDN18 mRNA (PMID 34911549)
- [Air Pollutants results in increased abundance of [Ozone co-treated with Soot]] which results in increased expression of CLDN2 mRNA (PMID 34911549)
- [Air Pollutants results in increased abundance of Ozone] which results in increased expression of CLDN2 mRNA (PMID 27106289, 34911549)
- [Air Pollutants results in increased abundance of [Ozone co-treated with Soot]] which results in increased expression of CLDN4 mRNA (PMID 34911549)
- [Air Pollutants results in increased abundance of Ozone] which results in increased expression of CLDN4 mRNA (PMID 22066571, 27106289, 34911549)
- [Air Pollutants results in increased abundance of [Ozone co-treated with Soot]] which results in decreased expression of CLDN5 mRNA (PMID 34911549)
- [Air Pollutants results in increased abundance of Ozone] which results in decreased expression of CLDN5 mRNA (PMID 34911549)
- [Air Pollutants results in increased abundance of [Ozone co-treated with Soot]] which results in increased expression of CLDN7 mRNA (PMID 34911549)
- IL17A protein promotes the reaction [Ozone results in increased expression of CLEC10A mRNA] (PMID 26135595)
- [Air Pollutants results in increased abundance of Ozone] which results in decreased expression of CLEC12B mRNA (PMID 34911549)
- [Air Pollutants results in increased abundance of [Ozone co-treated with Soot]] which results in decreased expression of CLEC14A mRNA (PMID 34911549)
- [Air Pollutants results in increased abundance of Ozone] which results in decreased expression of CLEC14A mRNA (PMID 27106289, 34911549)
- [Air Pollutants results in increased abundance of Ozone] which results in decreased expression of CLEC18A mRNA (PMID 27106289)
- [Air Pollutants results in increased abundance of [Ozone co-treated with Soot]] which results in decreased expression of CLEC1A mRNA (PMID 34911549)
- [Air Pollutants results in increased abundance of Ozone] which results in decreased expression of CLEC1A mRNA (PMID 34911549)
- [Air Pollutants results in increased abundance of [Ozone co-treated with Soot]] which results in decreased expression of CLEC2D mRNA (PMID 34911549)
- [Air Pollutants results in increased abundance of Ozone] which results in decreased expression of CLEC2D mRNA (PMID 34911549)
- [Air Pollutants results in increased abundance of [Ozone co-treated with Soot]] which results in decreased expression of CLEC3B mRNA (PMID 34911549)
- [NOTCH4 gene mutant form affects the susceptibility to Ozone] which results in increased expression of CLEC3B mRNA (PMID 25658374)
- [Air Pollutants results in increased abundance of [Ozone co-treated with Soot]] which results in decreased expression of CLEC4A1 mRNA (PMID 34911549)
- [Air Pollutants results in increased abundance of Ozone] which results in increased expression of CLEC4A1 mRNA (PMID 27106289)
- [Air Pollutants results in increased abundance of [Ozone co-treated with Soot]] which results in decreased expression of CLEC4A3 mRNA (PMID 34911549)
- [Air Pollutants results in increased abundance of [Ozone co-treated with Soot]] which results in increased expression of CLEC4N mRNA (PMID 34911549)
- [Air Pollutants results in increased abundance of Ozone] which results in increased expression of CLEC4N mRNA (PMID 27106289, 34911549)
- [NOTCH3 gene mutant form affects the susceptibility to Ozone] which results in increased expression of CLEC4N mRNA (PMID 25658374)
- [Air Pollutants results in increased abundance of [Ozone co-treated with Soot]] which results in increased expression of CLEC5A mRNA (PMID 34911549)
- [Air Pollutants results in increased abundance of Ozone] which results in increased expression of CLEC5A mRNA (PMID 34911549)
- [NOTCH3 gene mutant form affects the susceptibility to Ozone] which affects the expression of CLEC5A mRNA (PMID 25658374)
- [Air Pollutants results in increased abundance of [Ozone co-treated with Soot]] which results in increased expression of CLEC7A mRNA (PMID 34911549)
- [Air Pollutants results in increased abundance of Ozone] which results in increased expression of CLEC7A mRNA (PMID 34911549)
- [Air Pollutants results in increased abundance of [Ozone co-treated with Soot]] which results in decreased expression of CLIC4 mRNA (PMID 34911549)
- [Air Pollutants results in increased abundance of [Ozone co-treated with Soot]] which results in increased expression of CLIP4 mRNA (PMID 34911549)
- [Air Pollutants results in increased abundance of Ozone] which results in increased expression of CLIP4 mRNA (PMID 34911549)
- TTPA protein affects the reaction [Ozone results in increased expression of CLIP4 mRNA] (PMID 19555225)
- [Air Pollutants results in increased abundance of [Ozone co-treated with Soot]] which results in decreased expression of CLK1 mRNA (PMID 34911549)
- [Air Pollutants results in increased abundance of Ozone] which results in decreased expression of CLK1 mRNA (PMID 34911549)
- [Air Pollutants results in increased abundance of [Ozone co-treated with Soot]] which results in decreased expression of CLK2 mRNA (PMID 34911549)
- [Air Pollutants results in increased abundance of [Ozone co-treated with Soot]] which results in decreased expression of CLK4 mRNA (PMID 34911549)
- [Air Pollutants results in increased abundance of [Ozone co-treated with Soot]] which results in increased expression of CLPB mRNA (PMID 34911549)
- [Air Pollutants results in increased abundance of Ozone] which results in increased expression of CLPB mRNA (PMID 34911549)
- [Air Pollutants results in increased abundance of [Ozone co-treated with Soot]] which results in increased expression of CLSPN mRNA (PMID 34911549)
- [Air Pollutants results in increased abundance of Ozone] which results in increased expression of CLSPN mRNA (PMID 27106289, 34911549)
- [NOTCH3 gene mutant form affects the susceptibility to Ozone] which results in increased expression of CLSPN mRNA (PMID 25658374)
